2-ketoglutarate dehydrogenase complex

Organism: Mus musculus
Source: MouseCyc (gene list; steps from MetaCyc)

Reactions in order:
1. 2-oxoglutarate + a [2-oxoglutarate dehydrogenase E2 protein] N6-lipoyl-L-lysine + H+ => a [2-oxoglutarate dehydrogenase E2 protein] N6-S-succinyldihydrolipoyl-L-lysine + CO2 (EC 1.2.4.2; 2OXOGLUTDECARB-RXN)
   follows step 3
2. coenzyme A + a [2-oxoglutarate dehydrogenase E2 protein] N6-S-succinyldihydrolipoyl-L-lysine => succinyl-CoA + a [2-oxoglutarate dehydrogenase E2 protein] N6-dihydrolipoyl-L-lysine (EC 2.3.1.61; RXN0-1147)
3. a [2-oxoglutarate dehydrogenase E2 protein] N6-dihydrolipoyl-L-lysine + NAD+ => a [2-oxoglutarate dehydrogenase E2 protein] N6-lipoyl-L-lysine + NADH + H+ (EC 1.8.1.4; RXN-7716)

Genes (4): Ogdh, Dhtkd1, Dlst, Dld

Identifier: PWY-5084
Synonyms: 2-oxoglutarate decarboxylation to succinyl-CoA,2-oxoglutarate dehydrogenase complex,2-ketoglutarate dehydrogenase complex,2-oxoglutarate dehydrogenase system,2-ketoglutarate dehydrogenase system; α-ketoglutarate dehydrogenase system
Pathway class: Respiration
Expected taxonomic range: Eukaryota; Bacteria; Archaea
Key reactions: 2-oxoglutarate decarboxylase
References: PMID 9655933, 12795594, 12411477, 11752427

Summary (from the reference record of this pathway):
General Background

2-oxo acid dehydrogenase complexes convert 2-oxo acids to the corresponding acyl-CoA derivatives and produce NADH and CO2 in an irreversible reaction. Five members of this family are known at present, including the pyruvate dehydrogenase complex (PDHC), the 2-oxoglutarate dehydrogenase complex (OGDHC - this pathway), the branched-chain α-keto acid dehydrogenase complex (BCDHC), the glycine cleavage complex (GDHC), and the acetoin dehydrogenase complex (ADHC). They all function at strategic points in (usually aerobic) catabolic pathways and are subject to stringent control [PMID 9655933].

With the exception of GDHC, the 2-oxo acid dehydrogenase complexes share a common structure. They consist of three main components, namely a 2-oxo acid dehydrogenase (E1), a dihydrolipoamide acyltransferase (E2), and dihydrolipoamide dehydrogenase (E3). In Gram-positive bacteria and mitochondria, the E1 component is a heterodimer composed of two subunits, while in Gram-negative bacteria it is made of a single type of subunit.

In all cases described so far, many copies of each subunit assemble to form the full complex. For example, the Escherichia coli K-12 pyruvate dehydrogenase comprises 24, 24, and 12 units of the E1, E2, and E3 components, respectively. The core of the complex is made of either 24 (Gram-negative bacteria) or 60 (mitochondria) E2 units, which contain the lipoyl active site in the form of lipoyllysine, as well as binding sites for the other two subunits. E1, which contains a thiamine diphosphate cofactor, catalyzes the binding of the 2-oxo acid to the lipoyl group of E2, which then transfers an acyl group (the nature of the acyl group depends on the particular enzyme) to coenzyme A, forming an acyl-CoA. During this transfer, the lipoyl group is reduced to dihydrolipoyl. E3 then transfers the protons to NAD, forming NADH and restoring the dihydrolipoyllysine group back to lipoyllysine.

Cryoelectron microscopy of PDHC from Geobacillus stearothermophilus [PMID 12411477] and ox kidney [PMID 11752427] has revealed that the E2 inner core is surrounded by an outer shell of E1 and E3 components, with the lipoyl domains confined to the annular space between them where they must make successive journeys between the three types of active sites (E1-E3), which are physically far apart [PMID 12795594].

About This Pathway

The pathway illustrated here presents the reactions catalyzed by the 2-oxoglutarate dehydrogenase complex, a key enzyme of the TCA cycle I (prokaryotic). These reactions can be summarized by the general reaction

2-oxoglutarate + coenzyme A + NAD+ → succinyl-CoA + CO2 + NADH

which is the form commonly found in the TCA cycle.
